Relations of Homo sapiens SRC in Biofactoid, through Pathway Commons

SRC changes the state of BCAR1 [PMID 8621540, 10446041, 10753828, 11257116, 11369622, 11604500 and 36 more].
SRC controls phosphorylation of BCAR1 [PMID 10446041, 10753828, 11257116, 11369622, 12590707, 12601080 and 29 more].